Pathway figure: Unlocking metabolic flexibility in heart failure with preserved ejection fraction: Bridging fundamental mechanisms to clinical innovation
Paper: Unlocking metabolic flexibility in heart failure with preserved ejection fraction: Bridging fundamental mechanisms to clinical innovation. Junyan Xia, et al. iScience. 2025 Oct 17;28(10). PMC12570356, F1
Text mining of the figure suggests these Homo sapiens genes: ALB, TG, LPL, CD36, F2, CAT, BDH1

Caption: Overview of myocardial metabolic flexibilityA healthy heart exhibits high flexibility in fuel utilization and is capable of switching substrates for acetyl-CoA and ATP production depending on the availability of energy substrates, hormonal signals, oxygen concentration, and physiological needs. The heart can utilize a variety of substrates—such as fatty acids, glucose, lactate, ketones, and amino acids—for energy conversion. Metabolic flexibility relies not only on the sensing, uptake, transport, storage, and utilization of nutritional substrates but also on the synthesis, degradation, or activity regulation of key proteins involved in metabolic pathways. Alb, albumin; LPL, lipoprotein lipase; HSL, hormone-sensitive lipase; TG, triglyceride; CM, chylomicron; VLDL, very low-density lipoprotein; CA, catecholamines; ACC, acetyl-CoA carboxylase; MCD, malonyl-CoA decarboxylase; PPP, pentose phosphate pathway; BDK, branched-chain ketoacid dehydrogenase kinase; PPC2m, protein phosphatase C2m; FFA, free fatty acids; FA-Ox, fatty acids oxidation; FACS, fatty acyl-CoA synthetase; TAG, triglyceride; LCAC, long-chain acylcarnitine; CAT, carnitine acyltransferase; LC-CoA, long-chain acyl-CoA; ETC, electron transport chain; ATP, adenosine triphosphate; HKs, hexokinases; Glu-6-P, glucose 6-phosphate; Fru-6-P, fructose 6-phosphate; Fru-1,6-P2, fructose 1,6-bisphosphate; PFK-1, phosphofructokinase-1; LDH, lactate dehydrogenase; PDH, pyruvate dehydrogenase; PDK, PDH kinase; PDP, PDH phosphatase; TCA, tricarboxylic acid; KBs, ketone bodies; βOHB, β-hydroxybutyrate; BDH1, β-Hydroxybutyrate dehydrogenase 1; ACAC, acetoacetate; AcAc-CoA, acetoacetyl-CoA; BCAAs, branched-chain amino acids; BCATm, mitochondrial BCAAs aminotransferase; BCKA, branched-chain α-keto acid; BCKDH, branched-chain α-keto acid dehydrogenase. Created in BioRender. XIA, J. (2025) https://BioRender.com/m11k924
